Curated chemical-gene interactions, Comparative Toxicogenomics Database
Organism: Ursus maritimus

The compound results in increased activity of protein:
- NR1I2 (PMID 25680588)

Interactions in context:
- the compound inhibits the reaction [Rosiglitazone results in increased activity of PPARG protein] (PMID 27602593)

Compound: Endosulfan (MeSH D004726)
